MNXR157334: Fatty Acid Beta Oxidation (C13Br->C11Br), Peroxisomal

Reaction: NADH + acetyl-CoA + H(+) + H2O2 + 2,6,10-Trimethyl Undecanoyl Coenzyme A = 4,8,12-trimethyltridecanoyl-CoA + CoA + O2 + NAD(+) + H2O
Mass and charge balanced.
Compounds:
- NADH (MNXM10; chebi:57945), C21H27N7O14P2, charge -2, SMILES NC(=O)C1=CN([C@@H]2O[C@H](COP(=O)([O-])OP(=O)([O-])OC[C@H]3O[C@@H](N4C=NC5=C4N=CN=C5N)[C@H](O)[C@@H]3O)[C@@H](O)[C@H]2O)C=CC1
- acetyl-CoA (MNXM1104266; chebi:57288), C23H34N7O17P3S, charge -4, SMILES CC(=O)SCCNC(=O)CCNC(=O)[C@H](O)C(C)(C)COP(=O)([O-])OP(=O)([O-])OC[C@H]1O[C@@H](N2C=NC3=C2N=CN=C3N)[C@H](O)[C@@H]1OP(=O)([O-])[O-]
- H(+) (MNXM1; mnx:PROTON), H, charge 1, SMILES [H+]
- H2O2 (MNXM732620; chebi:16240), H2O2, charge 0, SMILES [H]OO[H]
- 2,6,10-Trimethyl Undecanoyl Coenzyme A (MNXM744923; biggM:tmuncoa), C35H58N7O17P3S, charge -4, SMILES CC(C)CCCC(C)CCCC(C)C(=O)SCCNC(=O)CCNC(=O)[C@H](O)C(C)(C)COP(=O)([O-])OP(=O)([O-])OC[C@H]1O[C@@H](N2C=NC3=C(N)N=CN=C32)[C@H](O)[C@@H]1OP(=O)([O-])[O-]
- 4,8,12-trimethyltridecanoyl-CoA (MNXM1104495; chebi:57351), C37H62N7O17P3S, charge -4, SMILES CC(C)CCCC(C)CCCC(C)CCC(=O)SCCNC(=O)CCNC(=O)[C@H](O)C(C)(C)COP(=O)([O-])OP(=O)([O-])OC[C@H]1O[C@@H](N2C=NC3=C2N=CN=C3N)[C@H](O)[C@@H]1OP(=O)([O-])[O-]
- CoA (MNXM727276; chebi:57287), C21H32N7O16P3S, charge -4, SMILES CC(C)(COP(=O)([O-])OP(=O)([O-])OC[C@H]1O[C@@H](N2C=NC3=C2N=CN=C3N)[C@H](O)[C@@H]1OP(=O)([O-])[O-])[C@@H](O)C(=O)NCCC(=O)NCCS
- O2 (MNXM735438; chebi:15379), O2, charge 0, SMILES O=O
- NAD(+) (MNXM8; chebi:57540), C21H26N7O14P2, charge -1, SMILES NC(=O)C1=CC=C[N+]([C@@H]2O[C@H](COP(=O)([O-])OP(=O)([O-])OC[C@H]3O[C@@H](N4C=NC5=C4N=CN=C5N)[C@H](O)[C@@H]3O)[C@@H](O)[C@H]2O)=C1
- H2O (WATER; mnx:WATER), H2O, charge 0, SMILES [H]O[H]

The same reaction in each source database:
- BiGG FAOXC13BRC11BRx (Fatty Acid Beta Oxidation (C13Br->C11Br), Peroxisomal): Acetyl-CoA + Hydrogen peroxide + H+ + Nicotinamide adenine dinucleotide - reduced + 2,6,10-Trimethyl Undecanoyl Coenzyme A = Coenzyme A + H2O H2O + Nicotinamide adenine dinucleotide + O2 O2 + 4,8,12-Trimethyl Tridecanoyl Coenzyme A
